MNXR133952: reaction in the MetaNetX namespace

Reaction: propanoate + 2 H(+) + 4-nitrophenol = 4-nitrophenyl propanoate + H2O
Mass and charge balanced.
EC numbers: 1.2.1.3 (aldehyde dehydrogenase (NAD(+))); 3.1.1; 3.1.1.1 (carboxylesterase); 3.1.1.2 (arylesterase); 3.1.1.7 (acetylcholinesterase); 3.1.2.12 (S-formylglutathione hydrolase)

The same reaction in each source database:
- SABIO-RK 9736: H2O + p-Nitrophenyl propionate = Propanoate + p-Nitrophenol
